MNXR151352: D-allose-6-phosphate aldose-ketose-isomerase

Reaction: D-allulose 6-phosphate = aldehydo-D-allose 6-phosphate
Mass and charge balanced.
EC numbers: 5.3.1; 5.3.1.-

The same reaction in each source database:
- MetaCyc RXN0-303: aldehydo-D-allose 6-phosphate <=> D-psicose 6-phosphate
- ModelSEED rxn08113 (D-allose-6-phosphate aldose-ketose-isomerase; Allose 6-phosphate isomerase; R09030): D-Allose 6-phosphate = Allulose 6-phosphate
